phospholipase c signaling pathway

Organism: Homo sapiens
Source: BioCarta (as imported by the Pathway Interaction Database) plcpathway

Steps (the source gives no order; links and order are inferred where one step's product is used by another):

(1)
PIP2 → PIP3
Enzyme or catalyst: PI3K {active}
Where:
  PI3K {active} = complex of PI3K regulatory subunit polypeptide 1 (PIK3R1), phosphatidylinositol-4,5-bisphosphate 3-kinase (PIK3CA)
Next: step 2

(2)
PDK-1 (PDPK1) → PDK-1 (PDPK1) {active}
Enzyme or catalyst: PIP3

(3)
PIP2 → IP3 + DAG
Enzyme or catalyst: phosphatidylinositol phospholipase c, pi-plc (PLCB1) {active}

(4)
PIP2 → IP3 + DAG
Enzyme or catalyst: PLC-gamma (PLCG1) {active}

Participating genes (5): PDPK1, PIK3CA, PIK3R1, PLCB1, PLCG1